Relations of Homo sapiens CCDC54 in Comparative Toxicogenomics Database, through Pathway Commons

CCDC54 is affected by benzo[a]pyrene [PMID 27901495]; valproic acid [PMID 29154799].